Candidate Homo sapiens genes, from OCR of the figure and alias matching: TRPM1, TRPM3, MTOR, ATG13, CAMKK2

Caption: TRPM1 role in visual pathways. In the retina, the photoreceptors are in synaptic contact with bipolar neurons. (a), which in turn contact ganglion neurons, in which axons merge to form the optic nerve. In the dark, the rods secrete glutamate into the synaptic cleft, which activates the mGluR6, a G-protein coupled receptor. In its activated state, mGluR6 hyperpolarizes the neuron. In that status, G-protein Goα-GTP is bound to TRPM1, resulting in inactivation of the channel. In the presence of light, rods release low glutamate, which inactivates mGluR6. As a consequence, the dephosphorylation of GTP into GDP allows Go to bind and subunits and the complex binds mGluR6, inactivating it and avoiding hyperpolarization. The release of Go activates TRPM1, which opens, allowing calcium entry and depolarizing the bipolar neuron triggering the electrochemical signaling. (b) TRPM3 and autophagy in clear cell carcinoma. TRPM3 activity increases cytosolic calcium, which binds Calmodulin (CaM). Ca-CaM binds CaMKK2 and this activated complex phosphorylates AMPK. Active AMPK through phosphorylation, in turn, phosphorylates ULK, which, in its phosphorylated form, can bind ATG13 and RB1CC1. This ULK-ATG13-RB1CC1 complex allows for the formation of autophagosomes and the binding of the autophagosomes with lysosomes. ULK is normally inactive through the phosphatase activity of MTOR. Thus, in normal conditions, this pathway is inactive. Created with BioRender.com.
Paper: TRPM Channels in Human Diseases. Ivanka Jimenez, et al. Cells. 2020 Dec;9(12):2604. PMC7761947, Figure 2
Pathway figure: TRPM1 role in visual pathways
